# Dihydro-O-methylsterigmatocystin
KEGG compound C03944
Also called: DHOMST; Dihydromethylsterigmatocystin; 8-O-Methyldihydrosterigmatocystin

## Properties
  Formula: C19H16O6
  Exact mass: 340.0947
  Mol weight: 340.33

## Reactions
  S-Adenosyl-L-methionine + Dihydrosterigmatocystin <=> S-Adenosyl-L-homocysteine + Dihydro-O-methylsterigmatocystin (R10307, EC 2.1.1.110)
  Dihydro-O-methylsterigmatocystin + 2 [Reduced NADPH---hemoprotein reductase] + 2 Oxygen <=> Aflatoxin B2 + 2 [Oxidized NADPH---hemoprotein reductase] + H2O + Methanol + CO2 (R10320, EC 1.14.14.117, 1.14.13.175)
  Dihydro-O-methylsterigmatocystin <=> Aflatoxin G2 (R10482)

## Pathways
  Aflatoxin biosynthesis (map00254)
  Metabolic pathways (map01100)
  Biosynthesis of secondary metabolites (map01110)

## Classification
  Lipids > PK  Polyketides > PK10 Aflatoxins and related substances

## Cross-references
  PubChem: 6668
  LIPIDMAPS: LMPK10000004
  NIKKAJI: J2.744.788K
